MNXR116072: acyl-Kdo2-lipid IVA acyltransferase

Reaction: (9Z)-hexadecenoyl-(Kdo)2-lipid IVA (E. coli) (MNXM5385) + O-(S-tetradecanoylpantetheine-4'-phosphoryl)-L-serine residue (MNXM728549) = ((9Z)-hexadecenoyl-tetradecanoyl)-(Kdo)2-lipid A (MNXM738729) + a soluble [acyl-carrier protein] (MNXM740695)
Mass and charge balanced.
EC numbers: 2.3.1.243 (acyl-Kdo2-lipid IVA acyltransferase)

The same reaction in each source database:
- MetaCyc MYRPALMTRAN-RXN: a myristoyl-[acp] + Kdo2-(palmitoleoyl)-lipid IVA => (Kdo)2-lipid A, cold adapted + a soluble [acyl-carrier protein]
